Med13l (MGI:MGI:2670178)
GO-CAM causal activity model. Organism: Mus musculus.

Annotated activities:
- Med13l acts causally upstream of or within transcription by RNA polymerase II [curator inference: PMID 12093747]
Other statements:
- Med13l (part of mediator complex) [direct assay: PMID 12093747]